alpha-D-Ribulose (cpd05268) in ModelSEED biochemistry

formula C5H10O5, charge 0, mass 150.0; SMILES OC[C@]1(O)OC[C@@H](O)[C@H]1O; InChIKey LQXVFWRQNMEDEE-WDCZJNDASA-N

Synonyms: (2R,3S,4S)-2-(hydroxymethyl)oxolane-2,3,4-triol; alpha-D-ribulofuranose

KEGG C08354; MetaCyc CPD-24935

Formed in:
- D-Arabinose <=> alpha-D-Ribulose (rxn15227, EC 5.3.1.3)
- 2 Cytochrome c3+ + Ribitol <=> 2 Cytochrome c2+ + alpha-D-Ribulose (rxn15275, EC 1.1.2.2)
- NAD + Ribitol <=> NADH + H+ + alpha-D-Ribulose (rxn15276, EC 1.1.1.56)
- NAD + D-Lyxitol <=> NADH + H+ + alpha-D-Ribulose (rxn15657, EC 1.1.1.250)
- NADP + D-Lyxitol <=> NADPH + H+ + alpha-D-Ribulose (rxn15661, EC 1.1.1.287)
Consumed in:
- ATP + alpha-D-Ribulose <=> ADP + H+ + D-Ribulose5-phosphate (rxn15219, EC 2.7.1.16)